Pathway figure: Phenylephrine increases tear Cathepsin S secretion in healthy murine lacrimal gland acinar cells through an alternative secretory pathway
Paper: Phenylephrine increases tear Cathepsin S secretion in healthy murine lacrimal gland acinar cells through an alternative secretory pathway. Runzhong Fu, et al. Exp Eye Res. ;211:108760-108760. PMC8511144, F7
Possible Homo sapiens genes, matched automatically to the figure's text: RAB27A, RAB3D, LAMP1, LAMP2, RAB27B

Caption: Proposed mechanisms of CCh and PE-stimulated secretion of CTSS in LGAC. CTSS is enriched in both endolysosomes and SV in LGAC. CCh activates signaling through the MAChR in mouse LG leading to a large increase in intracellular calcium. We propose that the drastically increased intracellular calcium triggers (1) homotypic fusion between Rab3D-enriched SV and (2) fusion of primed Rab3D-enriched SV fusion with the APM. Other downstream events activated by M3AChR engagement which may be involved in priming of Rab3D-enriched SV include activation of phospholipase C β (PLC β) and protein kinase C (PKC) α, ε, and δ isoforms, and the formation of diacylglycerol (DAG) and 1,4,5-inositol trisphosphate (IP3)(). The stimulation of α1-adrenergic receptors with PE evokes a much smaller release in intracellular calcium associated with limited compound fusion and exocytosis of Rab3D-enriched SVs (3). (4) Other signaling mediators such as NO or cGMP may evoke increased recruitment of endolysosomes to the APM followed by their fusion, leading to increased release of CTSS and likely other endolysosomal markers. This pathway may be mediated by Rab27a.
